RHEA:44368: Cr(6+) + 2 NADPH + O2 = Cr(3+) + superoxide + 2 NADP(+) + 2 H(+)

Left side:
- Cr(6+) [chromium(6+)]: CHEBI:33007; formula Cr, charge 6; SMILES [Cr+6]
- O2 [dioxygen]: CHEBI:15379; formula O2, charge 0; SMILES O=O
- 2 x NADPH [NADPH(4−)]: CHEBI:57783; formula C21H26N7O17P3, charge -4; SMILES NC(=O)C1=CN([C@@H]2O[C@H](COP(=O)([O-])OP(=O)([O-])OC[C@H]3O[C@@H](n4cnc5c(N)ncnc54)[C@H](OP(=O)([O-])[O-])[C@@H]3O)[C@@H](O)[C@H]2O)C=CC1
Right side:
- Cr(3+) [chromium(3+)]: CHEBI:49544; formula Cr, charge 3; SMILES [Cr+3]
- superoxide: CHEBI:18421; formula O2, charge -1; SMILES [O][O-]
- 2 x NADP(+) [NADP(3−)]: CHEBI:58349; formula C21H25N7O17P3, charge -3; SMILES NC(=O)c1ccc[n+]([C@@H]2O[C@H](COP(=O)([O-])OP(=O)([O-])OC[C@H]3O[C@@H](n4cnc5c(N)ncnc54)[C@H](OP(=O)([O-])[O-])[C@@H]3O)[C@@H](O)[C@H]2O)c1
- 2 x H(+) [hydron]: CHEBI:15378; formula H, charge 1; SMILES [H+]
Reaction SMILES (left to right): [Cr+6].NC(=O)C1=CN([C@@H]2O[C@H](COP(=O)([O-])OP(=O)([O-])OC[C@H]3O[C@@H](N4C=NC5=C4N=CN=C5N)[C@H](OP(=O)([O-])[O-])[C@@H]3O)[C@@H](O)[C@H]2O)C=CC1.NC(=O)C1=CN([C@@H]2O[C@H](COP(=O)([O-])OP(=O)([O-])OC[C@H]3O[C@@H](N4C=NC5=C4N=CN=C5N)[C@H](OP(=O)([O-])[O-])[C@@H]3O)[C@@H](O)[C@H]2O)C=CC1.O=O>>[Cr+3].[O][O-].NC(=O)C1=CC=C[N+]([C@@H]2O[C@H](COP(=O)([O-])OP(=O)([O-])OC[C@H]3O[C@@H](N4C=NC5=C4N=CN=C5N)[C@H](OP(=O)([O-])[O-])[C@@H]3O)[C@@H](O)[C@H]2O)=C1.NC(=O)C1=CC=C[N+]([C@@H]2O[C@H](COP(=O)([O-])OP(=O)([O-])OC[C@H]3O[C@@H](N4C=NC5=C4N=CN=C5N)[C@H](OP(=O)([O-])[O-])[C@@H]3O)[C@@H](O)[C@H]2O)=C1.[H+].[H+]
Status: approved, chemically balanced.
Cross-references: EcoCyc RXN0-3381; MetaCyc RXN0-3381
Comment: Reaction catalyzed by chromate reductase

Enzymes curated in Swiss-Prot (5 proteins, 5 organisms):
- Escherichia coli (strain K12): chrR, Quinone reductase (P0AGE6; experimental; PMID:14766567, PMID:17088379, PMID:22558308)
- Pseudomonas putida (Arthrobacter siderocapsulatus): chrR, Quinone reductase (Q93T20; experimental; PMID:10788340)
- Pseudomonas putida (strain ATCC 47054 / DSM 6125 / CFBP 8728 / NCIMB 11950 / KT2440): chrR, Quinone reductase (Q88FF8; experimental; PMID:14766567)
- Escherichia coli O157:H7: chrR, Quinone reductase (P0AGE7; by similarity)
- Shigella flexneri: chrR, Quinone reductase (P0AGE8; by similarity)

Literature: PMID:17088379, PMID:11348688, PMID:14766567, PMID:22558308
